Compound: Anthocyanidin 3-O-beta-D-sambubioside
KEGG compound C20467

## Properties
Formula: C26H27O14R2

## Reactions
UDP-D-xylose + Anthocyanidin 3-O-beta-D-glucoside <=> UDP + Anthocyanidin 3-O-beta-D-sambubioside (R10256, EC 2.4.2.51)
UDP-glucose + Anthocyanidin 3-O-beta-D-sambubioside <=> UDP + Anthocyanidin 5-O-beta-D-glucoside 3-O-beta-D-sambubioside (R10265, EC 2.4.1.295)

## Comment
Generic compound in reaction hierarchy

## Cross-references
PubChem: 163312204
